MNXR171359: reaction in the MetaNetX namespace

Reaction: H(+) + D-cellopentaonate = D-cellopentaono-1,5-lactone + H2O
Mass and charge balanced.

The same reaction in each source database:
- Rhea 59700: D-cellopentaono-1,5-lactone + H2O = D-cellopentaonate + H(+)
